Organism: Clostridia-2
Source: RegPrecise 3
Regulator type: Transcription factor
Genomes: Clostridium difficile 630 (6 genes); Clostridium hiranonis DSM 13275 (3 genes)
Most common sites: AGTGTATAGTGTGTATATAATAACATCACACTGAAAATG, TTTATATAATGTGTATATACTATATATACAATTTAAGGA, TTAAAAAATTGTGTATATAGTGTATATACAGTTGACAGA, TGTATATAGTGTATATACAGTTGACAGAATTTATATACA, GTTATTATGTGTATATAGATAATATATACAGTATATACA

Regulated gene orthologs, most conserved first:
- CD0652 (Transcriptional regulator, GntR family): 2 of 2 genomes (CD0652, CLOHIR_00432)
- BH0652 (ABC-type multidrug transport system, ATPase component): 2 of 2 genomes (CD0653, CLOHIR_00433)
- BH0653 (ABC-type multidrug transport system, permease component): 2 of 2 genomes (CD0654, CLOHIR_00434)

Regulog: CD0652 - Clostridia-2
Biological process: Multidrug resistance; Multidrug efflux
Regulator family: GntR/Others
